Pathway figure: Impairment of the autophagy–lysosomal pathway in Alzheimer's diseases: Pathogenic mechanisms and therapeutic potential
Paper: Impairment of the autophagy–lysosomal pathway in Alzheimer's diseases: Pathogenic mechanisms and therapeutic potential. Wei Zhang, et al. Acta Pharm Sin B. 2022 Mar;12(3):1019-1040. PMC9069408, F4

Caption: A vicious cycle between the autophagy–lysosomal dysfunction and accumulation of APP/APP metabolites and MAPT/tau aggregates in AD. The impairment of autophagy–lysosome pathway (such as genetic factor) in AD compromises the degradation and subsequent accumulation of APP, APP-CTFβ, Aβ, and MAPT/tau aggregates, which further induces the impairment of autophagy–lysosome pathway (e.g., inhibit autophagosome formation, and autophagosome–lysosomes fusion). Thus, a vicious cycle of autophagy–lysosomal dysfunction and accumulation of APP/APP metabolites and MAPT/tau aggregates are formed, which may finally contribute to neurodegeneration.
